Relations of Homo sapiens PPP1R8 in PhosphoSitePlus, through Pathway Commons

PPP1R8 has its phosphorylation controlled by LYN [PMID 11104670].